tRNA threonylcarbamoyladenosine biosynthesis protein TsaE (tsaE, b4168, UniProt P0AF67)

Organism: Escherichia coli K-12 MG1655
General function: threonylcarbamoyladenosine biosynthetic process
Specific function: Required for the formation of a threonylcarbamoyl group on adenosine at position 37 (t(6)A37) in tRNAs that read codons beginning with adenine. Is probably involved in the transfer of the threonylcarbamoyl moiety of threonylcarbamoyl-AMP (TC-AMP) to the N6 group of A37, together with TsaD and TsaB. TsaE seems to play an indirect role in the t(6)A biosynthesis pathway, possibly in regulating the core enzymatic function of TsaD. Displays ATPase activity in vitro.

Gene Ontology
Function: ATP binding; cytoplasm; metal ion binding; threonylcarbamoyladenosine biosynthetic process